An enzyme

Reaction
  (1) (Z)-3-ureidoacrylate + H2O = (Z)-3-aminoacrylate + CO2 + NH3 (overall reaction)
  (1a) (Z)-3-ureidoacrylate + H2O = (Z)-3-aminoacrylate + carbamate
  (1b) carbamate = CO2 + NH3 (spontaneous)
  (2) (Z)-2-methylureidoacrylate + H2O = (Z)-2-methylaminoacrylate + CO2 + NH3 (overall reaction)
  (2a) (Z)-2-methylureidoacrylate + H2O = (Z)-2-methylaminoacrylate + carbamate
  (2b) carbamate = CO2 + NH3 (spontaneous)

Reactions in KEGG
  (Z)-3-Ureidoacrylate peracid + H2O <=> (Z)-3-Peroxyaminoacrylate + Carbamate (R09947)
  (Z)-3-Ureidoacrylate peracid + H2O <=> (Z)-3-Peroxyaminoacrylate + CO2 + Ammonia (R09948)
  (Z)-2-Methylureidoacrylate peracid + H2O <=> (Z)-2-Methylperoxyaminoacrylate + Carbamate (R09949)
  (Z)-2-Methylureidoacrylate peracid + H2O <=> (Z)-2-Methylperoxyaminoacrylate + CO2 + Ammonia (R09950)
  Ureidoacrylate + H2O <=> Aminoacrylate + CO2 + Ammonia (R12625)
  Ureidoacrylate + H2O <=> Aminoacrylate + Carbamate (R09980)
  Carbamate <=> Ammonia + CO2 (R07316)
  Methylureidoacrylate + H2O <=> Methylaminoacrylate + CO2 + Ammonia (R12623)
  Methylureidoacrylate + H2O <=> Methylaminoacrylate + Carbamate (R12624)

Substrates
  (Z)-3-ureidoacrylate; H2O; carbamate; (Z)-2-methylureidoacrylate

Products
  (Z)-3-aminoacrylate; CO2; NH3; carbamate; (Z)-2-methylaminoacrylate

Pathways
  Pyrimidine metabolism (map00240)
  Metabolic pathways (map01100)

Name of this enzyme: ureidoacrylate amidohydrolase
EC 3.5.1.110
Class: Hydrolases > Acting on carbon-nitrogen bonds, other than peptide bonds > In linear amides
Systematic name: (Z)-3-ureidoacrylate amidohydrolase
Also called: peroxyureidoacrylate/ureidoacrylate amidohydrolase; rutB (gene name); (Z)-3-ureidoacrylate peracid amidohydrolase

Comment
  The enzyme participates in the Rut pyrimidine catabolic pathway.

Orthologs
  ureidoacrylate peracid hydrolase (rutB, K09020): E. coli rutB

History
  EC 3.5.1.110 created 2012, modified 2020

References
  Kim KS et al. The Rut pathway for pyrimidine degradation: novel chemistry and toxicity problems. J Bacteriol 192:4089-102 (2010) PMID:20400551
